Organism: Pseudomonas aeruginosa PAO1
Location: Cytoplasmic Membrane
General function: transmembrane transport

## Gene Ontology
Component: integral component of membrane
Process: transmembrane transport

Protein: PyeM probable MFS transporter; Pseudomonas yellow enzyme MFS transporter (pyeM, PA4355); also called araJ